Regulated entity: CREB3
Type: protein
Organism: Homo sapiens
Identifier: O43889
Protein name: Cyclic AMP-responsive element-binding protein 3

Curated causal relations that act on it:
1. HCFC1 (Host cell factor 1) up-regulates the activity of CREB3 by binding.
  Evidence (PMID 9658067; in vitro; 2): We also show that while interaction with HCF is not required for the ability of Luman to activate transcription when tethered to the GAL4 promoter, it appears to be essential for Luman to activate transcription through CRE sites.
2. CSNK2A1 (Casein kinase II subunit alpha) destabilizes CREB3 by phosphorylation at Ser46 (LPLSEVPsDWEVDDL).
  Evidence (PMID 31941600; in vitro): Here, we found that human CREB3 is phosphorylated within its transcription activation domain on serine 46 by protein kinase CK2. However, phosphorylation at serine 46 reduced the stability of CREB3.